beta-Alanine metabolism (pathway)

ModelSEED model template for fungi. Each reaction is followed by the functional roles that bring it into a model.

L-Aspartate + H+ => CO2 + beta-Alanine (rxn00346; conditional)
  requires: Aspartate 1-decarboxylase (EC 4.1.1.11) OR glutamate decarboxylase (EC 4.1.1.15)
ATP + L-Lysine + beta-Alanine <=> PPi + AMP + H+ + beta-Alanyl-L-lysine (rxn00659; conditional)
  requires: carnosine synthase (EC 6.3.2.11)
H2O + beta-Alanyl-L-lysine <=> L-Lysine + beta-Alanine (rxn00660; conditional)
  requires: Xaa-Arg dipeptidase (EC 3.4.13.4)
ATP + L-Arginine + beta-Alanine <=> PPi + AMP + H+ + beta-Alanyl-L-arginine (rxn00661; conditional)
  requires: carnosine synthase (EC 6.3.2.11)
H2O + beta-Alanyl-L-arginine <=> L-Arginine + beta-Alanine (rxn02766; conditional)
  requires: Xaa-Arg dipeptidase (EC 3.4.13.4)
ATP + beta-Alanine + L-Histidine <=> PPi + AMP + H+ + Carnosine (rxn00864; conditional)
  requires: carnosine synthase (EC 6.3.2.11)
H2O + Carnosine <=> beta-Alanine + L-Histidine (rxn00865; conditional)
ATP + beta-Alanine + Pantoate => PPi + AMP + H+ + PAN (rxn01791; conditional)
  requires: Pantoate--beta-alanine ligase (EC 6.3.2.1)
H2O + N-Acetyl-beta-alanine <=> Acetate + beta-Alanine (rxn00658; conditional)
ATP + beta-Alanine + 1-Methylhistidine <=> PPi + AMP + H+ + Anserine (rxn02352; conditional)
  requires: carnosine synthase (EC 6.3.2.11)
H2O + Anserine <=> beta-Alanine + 1-Methylhistidine (rxn02353; conditional)
FAD + Propionyl-CoA <=> Acrylyl-CoA + FADH2 (rxn00673; conditional)
H2O + NAD + 3-Oxopropanoate <=> NADH + 2 H+ + Malonate (rxn01172; conditional)
H2O + NADP + 3-Oxopropanoate <=> NADPH + 2 H+ + Malonate (rxn01173; conditional)
H2O + O2 + 1,3-Propanediamine <=> NH3 + H2O2 + 3-Aminopropanal (rxn02250; conditional)
NADH + 2 H+ + beta-Alanine <=> H2O + NAD + 3-Aminopropanal (rxn00653; conditional)
  requires: Aldehyde dehydrogenase (EC 1.2.1.3)